Methionine–homocysteine and aromatase pathways and their involvement in 2-ME synthesis
Metabolic Pathways Involved in 2-Methoxyestradiol Synthesis and Their Role in Preeclampsia. Alejandra Perez-Sepulveda, et al. Reprod Sci. 2013 Sep;20(9):1020-1029. PMC3745713, Figure 2

Methionine–homocysteine and aromatase pathways and their involvement in 2-ME synthesis. A, The THF obtained through diet, produces methionine through the remethylation pathway (where MTHFR, MTRR, and MTR are involved) which when added to the diet-supplemented methionine, generates SAM, the main methyl group donor in the methylation reaction. The COMT is a SAM-dependent enzyme that catalyzes the conversion of 2-hydroxyestradiol into 2-ME. B, Androstenedione and testosterone are converted into estrone and 17β-estradiol, respectively, through the action of aromatase. 17β-Estradiol is converted by CyP450 into 2-hydroxyestradiol, the substrate used by COMT for the synthesis of 2-ME. Low levels of 2-ME observed in patients with PE could be explained, among others, by (1) the decreased expression/activity of the COMT enzyme; (2) a decrease in the bioavailability of SAM, likely due to alterations in the methionine–homocysteine pathway that reduce the availability of methionine and SAM, or increase levels of homocysteine and SAH; (3) a decrease in the bioavailability of 17β-estradiol likely due to an alteration in the aromatase pathway. THF indicates tetrahydrofolate; MTHFR, methylenetetrahydrofolate reductase; MTR, methionine synthase; MTRR, methionine synthase reductase; Vit B12, vitamin B12; SAM, S-adenosylmethionine; SAH, S-adenosythomocysteine; 2-ME, 2-methoxyestradiol; PE, preeclampsia; CyP450, cytochromeP450.

Candidate Homo sapiens genes, from OCR of the figure and alias matching: VIT, MTRR, MTR, COMT, MTHFR
